RPS16: innate immunity interactions
Curated in InnateDB. Organism: Homo sapiens.

- APP physically associates with RPS16 (physical association). protein array, PMID 21832049
- EEB physically associates with RPS16 (physical association). anti bait coimmunoprecipitation, epithelial cell, prostate gland, PMID 24457600